Reaction: H2O + S-Acetoacetylglutathione <-> Reduced glutathione + Acetoacetate (SABIO-RK)

Bos taurus: hydroxyacylglutathione hydrolase (EC 3.1.2.6). Source: Isolation of glyoxalase II from bovine liver mitochondria (PMID 2328024).
  H2O + S-Acetoacetylglutathione => Acetoacetate + Reduced glutathione; tissue liver; rate law Michaelis-Menten; 20 °C; concentration(S-Acetoacetylglutathione) 5e-05 to 0.0004 M, Vmax 0.001633 mol s^-1 g^-1, Km(S-Acetoacetylglutathione) 0.00013 M
Candida albicans: hydroxyacylglutathione hydrolase (EC 3.1.2.6). Source: Presence of a plant-like glyoxalase II in Candida albicans (PMID 2222487).
  S-Acetoacetylglutathione + H2O => Reduced glutathione + Acetoacetate; recombinant; pH 7.2, 25 °C; kcat/Km(S-Acetoacetylglutathione) 7.1e+05 M^-1 s^-1, Km(S-Acetoacetylglutathione) 0.000116 M, kcat 82 s^-1
Rattus norvegicus: hydroxyacylglutathione hydrolase (EC 3.1.2.6), Hagh (O35952). Source: Isolation of glyoxalase II from two different compartments of rat liver mitochondria. Kinetic and immunochemical characterization of the enzymes (PMID 2804125).
  H2O + S-Acetoacetylglutathione => Acetoacetate + Reduced glutathione; tissue liver; rate law Michaelis-Menten; pH 7.2, 20 °C; concentration(S-Acetoacetylglutathione) 5e-05 to 0.0004 M, Km(S-Acetoacetylglutathione) 0.000634 ± 0.000254 M, Vmax 0.001482 ± 0.00027 katal g^-1
  S-Acetoacetylglutathione + H2O => Acetoacetate + Reduced glutathione; tissue liver; rate law Michaelis-Menten; pH 7.2, 20 °C; Km(S-Acetoacetylglutathione) 0.000413 ± 0.000157 M, Vmax 0.002625 ± 0.0001317 katal g^-1, concentration(S-Acetoacetylglutathione) 5e-05 to 0.0004 M
Rattus norvegicus: hydroxyacylglutathione hydrolase (EC 3.1.2.6), Hagh (O35952). Source: Demonstration of glyoxalase II in rat liver mitochondria. Partial purification and occurrence in multiple forms (PMID 3382669).
  S-Acetoacetylglutathione + H2O => Acetoacetate + Reduced glutathione; tissue liver; rate law Michaelis-Menten; pH 7.2, 20 °C; Km(S-Acetoacetylglutathione) 0.000703 M, Vmax 0.00153 ± 0.0004983 mol s^-1 g^-1, concentration(S-Acetoacetylglutathione) 5e-05 to 0.0004 M
  H2O + S-Acetoacetylglutathione => Acetoacetate + Reduced glutathione; tissue liver; rate law Michaelis-Menten; pH 7.2, 20 °C; Vmax 0.004768 ± 0.000436 mol s^-1 g^-1, concentration(S-Acetoacetylglutathione) 5e-05 to 0.0004 M, Km(S-Acetoacetylglutathione) 0.000376 M
  H2O + S-Acetoacetylglutathione => Acetoacetate + Reduced glutathione; tissue liver; rate law Michaelis-Menten; pH 7.2, 20 °C; Km(S-Acetoacetylglutathione) 0.000841 M, concentration(S-Acetoacetylglutathione) 5e-05 to 0.0004 M, Vmax 0.003102 ± 0.0002557 mol s^-1 g^-1